MNXR149618: sphingolipid C4-monooxygenase

Reaction: a (C18)-phytoceramide + 2 an oxidized b-type cytochrome + H2O = a dihydroceramide + 2 a reduced b-type cytochrome + O2
Not balanced or not checked.
Compounds:
- a (C18)-phytoceramide (MNXM1107877; metacycM:C18-Phytoceramides), C19H38NO4*, charge 0, SMILES [*]C(=O)N[C@@H](CO)[C@H](O)[C@H](O)CCCCCCCCCCCCCC
- an oxidized b-type cytochrome (MNXM726594; metacycM:Cytochromes-B-Oxidized), C34H30FeN4O4*, charge -1, SMILES [*][Fe-]123N4C5=CC6=[N+]1C(=CC1=C(C=C)C(C)=C(C=C7C(C)=C(CCC(=O)[O-])C(=[N+]72)C=C4C(CCC(=O)[O-])=C5C)N13)C(C)=C6C=C
- H2O (WATER; mnx:WATER), H2O, charge 0, SMILES [H]O[H]
- a dihydroceramide (MNXM1108388; metacycM:CPD3DJ-82), C19H38NO3*, charge 0, SMILES [*]C(=O)N[C@@H](CO)[C@H](O)CCCCCCCCCCCCCCC
- a reduced b-type cytochrome (MNXM726611; metacycM:Cytochromes-B-Reduced), C34H30FeN4O4*, charge -2, SMILES [*][Fe-2]123N4C5=CC6=[N+]1C(=CC1=C(C=C)C(C)=C(C=C7C(C)=C(CCC(=O)[O-])C(=[N+]72)C=C4C(CCC(=O)[O-])=C5C)N13)C(C)=C6C=C
- O2 (MNXM735438; chebi:15379), O2, charge 0, SMILES O=O
EC numbers: 1.14.18.5 (sphingolipid C4-monooxygenase)

The same reaction in each source database:
- MetaCyc RXN-14250: a dihydroceramide + dioxygen + 2 a ferrocytochrome b5 + 2 H+ => a (C18)-phytoceramide + H2O + 2 a ferricytochrome b5
